Relations between molecules in a Homo sapiens pathway from HumanCyc.
Pathway Commons derived these pairs by rule from the database's reactions. Any PMIDs belong to those reactions, and may not test the pair.

TYW3 catalyses a step that precedes the step catalysed by LCMT2.
pyruvate is consumed under control of TYW1.
carbon dioxide is consumed under control of LCMT2 [PMID 20739293].
S-adenosyl-L-methionine zwitterion is consumed under control of LCMT2 [PMID 20739293]; TYW1, TYW3.
pyruvate is used to produce 5'-deoxyadenosine, L-methionine zwitterion.
carbon dioxide is used to produce S-adenosyl-L-homocysteine zwitterion [PMID 20739293].
S-adenosyl-L-methionine zwitterion is used to produce 5'-deoxyadenosine, L-methionine zwitterion [PMID 11389890, 11891227, 15180982, 22152680, 32508887, 36281303 and 2 more]; 5'-S-methyl-5'-thioadenosine [PMID 15485916, 18627462, 20559380, 22761755, 23645155, 23971743 and 2 more]; S-adenosyl-L-homocysteine zwitterion [PMID 14705, 657528, 1508200, 1556110, 2585022, 2758725 and 350 more].
LCMT2 controls production of S-adenosyl-L-homocysteine zwitterion [PMID 20739293].
TYW1 controls production of 5'-deoxyadenosine, L-methionine zwitterion.
TYW3 controls production of S-adenosyl-L-homocysteine zwitterion.
pyruvate reacts with S-adenosyl-L-methionine zwitterion.
carbon dioxide reacts with S-adenosyl-L-methionine zwitterion [PMID 20739293].

Genes (3): LCMT2, TYW1, TYW3
Small molecules (7): 5'-S-methyl-5'-thioadenosine; 5'-deoxyadenosine; L-methionine zwitterion; S-adenosyl-L-homocysteine zwitterion; S-adenosyl-L-methionine zwitterion; carbon dioxide; pyruvate

Pathway: wybutosine biosynthesis